sulfite dehydrogenase (quinone) subunit SoeC
KEGG ortholog K21309
Symbol: soeC

Reactions catalysed:
- Sulfite + Quinone + H2O <=> Sulfate + Hydroquinone (R11487)

Pathways:
- Sulfur metabolism (map00920)
- Metabolic pathways (map01100)
- Microbial metabolism in diverse environments (map01120)

References:
- Dahl C et al. Sulfite oxidation in the purple sulfur bacterium Allochromatium vinosum: identification of SoeABC as a major player and relevance of SoxYZ in the process. Microbiology 159:2626-38 (2013) doi:10.1099/mic.0.071019-0
